Type: protein
Organism: Homo sapiens

Targets:
- [this protein] increases the expression of KIT by transcriptional regulation. PMID 22328502
- [this protein] increases the expression of LHX8 by transcriptional regulation. PMID 16690745
- [this protein] increases the expression of ZP1 by transcriptional regulation. PMID 16690745
- [this protein] increases the expression of ZP3 by transcriptional regulation. PMID 16690745

Regulator: SOHLH1
Identifier: Q5JUK2
Protein name: Spermatogenesis- and oogenesis-specific basic helix-loop-helix-containing protein 1